UCHL3 (ubiquitin carboxyl-terminal esterase L3 (ubiquitin thiolesterase))
Signalling relations curated in SPIKE. Organism: Homo sapiens.

Member of: UCHLs (family)
Upstream: ATM regulates (effect not stated) UCHL3 by phosphorylation [Matsuoka 2007, PMID 17525332]
Interacts with: RPS27A (Y2H) [PMID 17145710]; UBA52 (IP) [PMID 16713569]; NEDD8 (IP) [PMID 16713569]; HECW2 (IP) [PMID 16713569]; ATXN7L3 (Y2H) [PMID 16713569, 17145710]